Curated chemical-gene interactions, Comparative Toxicogenomics Database
Organism: organism not stated

Interactions in context:
- the compound binds to and results in decreased activity of CRHR1 protein (PMID 23294766)

Compound: GW 876008 (MeSH C552097)
